RHEA:71679: L-lysyl-glycine(out) + H(+)(out) = L-lysyl-glycine(in) + H(+)(in)

Left side:
- L-lysyl-glycine [Lys-Gly(1+)] (outside): CHEBI:191202; formula C8H18N3O3, charge 1; SMILES [NH3+]CCCC[C@H]([NH3+])C(=O)NCC(=O)[O-]
- H(+) [hydron] (outside): CHEBI:15378; formula H, charge 1; SMILES [H+]
Right side:
- L-lysyl-glycine [Lys-Gly(1+)] (inside): CHEBI:191202; formula C8H18N3O3, charge 1; SMILES [NH3+]CCCC[C@H]([NH3+])C(=O)NCC(=O)[O-]
- H(+) [hydron] (inside): CHEBI:15378; formula H, charge 1; SMILES [H+]
Reaction SMILES (left to right): [NH3+]CCCC[C@H]([NH3+])C(=O)NCC(=O)[O-].[H+]>>[NH3+]CCCC[C@H]([NH3+])C(=O)NCC(=O)[O-].[H+]
Status: approved, transport across a membrane, chemically balanced.

Enzymes curated in Swiss-Prot (5 proteins, 5 organisms):
- Oryctolagus cuniculus (Rabbit): SLC15A1, Solute carrier family 15 member 1 (P36836; physiological direction left-to-right and right-to-left; experimental; PMID:12082113)
- Canis lupus familiaris (Dog) (Canis familiaris): SLC15A1, Solute carrier family 15 member 1 (Q8WMX5; physiological direction left-to-right and right-to-left; by similarity)
- Homo sapiens (Human): SLC15A1, Solute carrier family 15 member 1 (P46059; physiological direction left-to-right and right-to-left; by similarity)
- Mus musculus (Mouse): Slc15a1, Solute carrier family 15 member 1 (Q9JIP7; physiological direction left-to-right and right-to-left; by similarity)
- Rattus norvegicus (Rat): Slc15a1, Solute carrier family 15 member 1 (P51574; physiological direction left-to-right and right-to-left; by similarity)

Literature: PMID:12082113
